Curated chemical-gene interactions, Comparative Toxicogenomics Database
Organism: Uraba lugens

Effects on cell and tissue processes:
- [the compound results in increased sensory perception of chemical stimulus] which results in increased positive regulation of neuronal action potential, in Sensilla, Olfactory Receptor Neurons (PMID 25937382)
- the compound results in increased sensory perception of chemical stimulus, in Sensilla, Olfactory Receptor Neurons (PMID 25937382)

Compound: 3-hexen-1-ol (MeSH C051918)
